Pathway figure: Crosstalks between BR/BRI1 and other RLK pathways.A
Paper: The brassinosteroid signaling network - a paradigm of signal integration. Wenfei Wang, et al. Curr Opin Plant Biol. ;21:147-153. PMC4400584, Figure 2
Text mining of the figure suggests these Homo sapiens genes: BAK1, BIN2, HSPE1

Caption: Crosstalks between BR/BRI1 and other RLK pathways.A. Crosstalk between BR/BRI1 and flagellin/FLS2 pathways regulating the tradeoff between growth and immunity.B. BR/BRI1 crosstalks with the ERECTA-MAPK pathway to regulate stomata development.C. BR/BRI1 crosstalk with the TDIF/TDR pathway to antagonistically regulate xylem differentiation. TDIF/TDR also regulates BIN2 to promote lateral root development, independent of BR signaling.Red lines show posttranslational activation (arrows) or inhibition (bar end) by phosphorylation (+p) or dephosphorylation (-p), and blue lines show transcriptional activation (arrows) or inhibition (bar end).
